Pathway: thiamine diphosphate biosynthesis
Organism: Staphylococcus aureus (strain USA300 / TCH1516)

Class: Cofactor biosynthesis

Member: Probable tRNA sulfurtransferase, gene thiI (USA300HOU_1702), UniProt A8Z2N1, EC 2.8.1.4
  [ThiI sulfur-carrier protein]-S-sulfanyl-L-cysteine + a uridine in tRNA + 2 reduced [2Fe-2S]-[ferredoxin] + ATP + H(+) = [ThiI sulfur-carrier protein]-L-cysteine + a 4-thiouridine in tRNA + 2 oxidized [2Fe-2S]-[ferredoxin] + AMP + diphosphate [RHEA:24176]
  [ThiS sulfur-carrier protein]-C-terminal Gly-Gly-AMP + S-sulfanyl-L-cysteinyl-[cysteine desulfurase] + AH2 = [ThiS sulfur-carrier protein]-C-terminal-Gly-aminoethanethioate + L-cysteinyl-[cysteine desulfurase] + A + AMP + 2 H(+) [RHEA:43340]
  Location: Cytoplasm
  Function: Catalyzes the ATP-dependent transfer of a sulfur to tRNA to produce 4-thiouridine in position 8 of tRNAs, which functions as a near-UV photosensor. Also catalyzes the transfer of sulfur to the sulfur carrier protein ThiS, forming ThiS-thiocarboxylate. This is a step in the synthesis of thiazole, in the thiamine biosynthesis pathway. The sulfur is donated as persulfide by IscS.
  Evidence for the pathway: by sequence model
